YNCQ0005W (SGD:S000007333)
GO-CAM causal activity model. Organism: Saccharomyces cerevisiae S288C.

Annotated activities:
- YNCQ0005W acts in mitochondrial translational elongation [PMID 9023104]
- YNCQ0005W has triplet codon-amino acid adaptor activity [PMID 9023104]
Other statements:
- YNCQ0005W (located in mitochondrion) [PMID 9023104]